Organism: Homo sapiens
Modification: dephosphorylation

Substrates and sites (the sources may list a subunit or partner of the modifying enzyme):
- ACTN1: Tyr12 [DEPOD, HPRD, SIGNOR; PMID 16291744]
- AGO2: Tyr393 [SIGNOR; PMID 25175024]
- BCR: Tyr177 [HPRD; PMID 9566916]
- CAV1: Tyr14 [SIGNOR; PMID 16388599]
- CTTN: Tyr421 [SIGNOR; PMID 27824079]; Tyr446 [DEPOD, SIGNOR; PMID 18387954]
- EGFR: Tyr1016 [DEPOD, SIGNOR; PMID 10889023, 12424235, 21123182, 7540771, 8621392, 9050838, 9355745]
- EPHA3: Tyr779 [DEPOD, SIGNOR; PMID 21135139]
- ESR1: Tyr537 [DEPOD; PMID 7539106]
- GHR: Tyr332 [DEPOD, SIGNOR; PMID 12907755]; Tyr487 [DEPOD, SIGNOR; PMID 12907755]; Tyr534 [SIGNOR; PMID 12907755]; Tyr566 [SIGNOR; PMID 12907755]
- INSR: Tyr999 [DEPOD; PMID 11163213, 11579209, 12237455, 12634852, 14722096, 15588987, 16271887, 16582879, 17159996, 17481567, 8826975, 8999839]; Tyr1173 [HPRD; PMID 16582879]; Tyr1177 [HPRD; PMID 16582879]; Tyr1178 [HPRD; PMID 16582879]; Tyr1185 [DEPOD, HPRD, SIGNOR; PMID 11163213, 11579209, 12237455, 12634852, 14722096, 15588987, 16271887, 16582879, 17159996, 17481567, 8826975, 8999839]; Tyr1189 [DEPOD, HPRD, SIGNOR; PMID 11163213, 11579209, 12237455, 12634852, 14722096, 15588987, 16271887, 16582879, 17159996, 17481567, 8826975, 8999839, 22124607]; Tyr1190 [DEPOD, SIGNOR; PMID 11163213, 11579209, 12237455, 12634852, 14722096, 15588987, 16271887, 16582879, 17159996, 17481567, 8826975, 8999839, 22124607]
- JAK2: Tyr1007 [DEPOD, SIGNOR; PMID 11694501, 11970898, 15821101]; Tyr1008 [DEPOD, SIGNOR; PMID 11694501, 11970898, 15821101, 15780598]
- KDR: Tyr1175 [SIGNOR; PMID 23639442]
- KRT8: Tyr267 [SIGNOR; PMID 24003221]
- MAPK15: Tyr177 [SIGNOR; PMID 16336213]
- MET: Tyr1234 [DEPOD, SIGNOR; PMID 18819921, 16537444]; Tyr1235 [DEPOD, SIGNOR; PMID 18819921, 16537444]
- NFKBIA: Tyr42 [DEPOD, SIGNOR; PMID 8940099]
- NTRK2: Tyr706 [SIGNOR; PMID 26214522]; Tyr707 [SIGNOR; PMID 26214522]
- PDGFRB: Tyr716 [SIGNOR; PMID 18567737]; Tyr740 [DEPOD, SIGNOR; PMID 7545675, 7693671, 9355745]; Tyr751 [DEPOD, SIGNOR; PMID 7545675, 7693671, 9355745, 18567737]; Tyr771 [DEPOD, HPRD, SIGNOR; PMID 7545675, 7693671, 9355745, 18567737]; Tyr1009 [DEPOD, SIGNOR; PMID 7545675, 7693671, 9355745, 18567737]; Tyr1021 [DEPOD, SIGNOR; PMID 7545675, 7693671, 9355745, 18567737]
- PITX1: Tyr160 [SIGNOR; PMID 27752061]; Tyr179 [SIGNOR; PMID 27752061]
- PTK2: Tyr397 [SIGNOR; PMID 16291744]
- PTK6: Tyr342 [SIGNOR; PMID 29142193]
- [this protein]: Tyr66 [DEPOD, SIGNOR; PMID 11506178]; Tyr152 [DEPOD, SIGNOR; PMID 11506178]; Tyr153 [DEPOD, SIGNOR; PMID 11506178]
- ROS1: Tyr2110 [SIGNOR; PMID 17416557]; Tyr2114 [SIGNOR; PMID 17416557]; Tyr2115 [SIGNOR; PMID 17416557]
- SRC: Tyr419 [DEPOD, HPRD, SIGNOR; PMID 11007774, 15866871, 16115959, 17974954, 9261115]; Tyr530 [DEPOD, HPRD; PMID 11007774, 15866871, 16115959, 17974954, 12468645, 8647855, 9261115]
- STAM2: Tyr291 [DEPOD, SIGNOR; PMID 20504764]
- STAT3: Tyr705 [DEPOD, SIGNOR; PMID 11970898, 15821101]
- STAT5A: Tyr694 [SIGNOR; PMID 10993888]
- STAT5B: Tyr699 [SIGNOR; PMID 10993888]

Enzyme: PTPN1
Protein name: Tyrosine-protein phosphatase non-receptor type 1